Reaction: RhebGDP <-> GDP + Rheb (SABIO-RK)

Homo sapiens: enzyme, RHEB (Q15382). Source: Quantification of the effect of amino acids on an integrated mTOR and insulin signaling pathway (PMID 19756306).
  RhebGDP => GDP + Rheb
  GDP + Rheb => RhebGDP